Curated chemical-gene interactions, Comparative Toxicogenomics Database
Organism: Tigriopus japonicus

Effects on cell and tissue processes:
- the compound inhibits the reaction [2,2',4,4'-tetrabromodiphenyl ether results in increased lipid biosynthetic process] (PMID 27450237)

Compound: Salicylates (MeSH D012459)
